Organism: Bos taurus (Bovine)

Member: Transketolase, gene TKT, UniProt Q6B855, EC 2.2.1.1
  D-sedoheptulose 7-phosphate + D-glyceraldehyde 3-phosphate = aldehydo-D-ribose 5-phosphate + D-xylulose 5-phosphate [RHEA:10508]
  Cofactors: Mg(2+), Ca(2+), Mn(2+), Co(2+), thiamine diphosphate
  Function: Catalyzes the transfer of a two-carbon ketol group from a ketose donor to an aldose acceptor, via a covalent intermediate with the cofactor thiamine pyrophosphate (By similarity). Thus, catalyzes the reversible transfer of a two-carbon ketol group from sedoheptulose-7-phosphate to glyceraldehyde-3-phosphate, producing xylulose-5-phosphate and ribose-5-phosphate (By similarity). The phosphate group of the substrate plays a role in stabilizing the substrate-thiamine intermediate while preventing the formation of the reactive enamine intermediate (By similarity). Can also use fructose-6-phosphate as a ketose donor (By similarity).
  Evidence for the pathway: curator inference

Sub-pathway: D-ribose 5-phosphate from D-ribulose 5-phosphate (non-oxidative stage)
Step 1 of 1: Ribose-5-phosphate isomerase, gene RPIA, UniProt Q3T186, EC 5.3.1.6
  aldehydo-D-ribose 5-phosphate = D-ribulose 5-phosphate [RHEA:14657]

Sub-pathway: D-glyceraldehyde 3-phosphate and beta-D-fructose 6-phosphate from D-ribose 5-phosphate and D-xylulose 5-phosphate (non-oxidative stage)
Step 2 of 3: Transaldolase, gene TALDO1, UniProt Q2TBL6, EC 2.2.1.2
  D-sedoheptulose 7-phosphate + D-glyceraldehyde 3-phosphate = D-erythrose 4-phosphate + beta-D-fructose 6-phosphate [RHEA:17053]
  Location: Cytoplasm

Sub-pathway: D-ribulose 5-phosphate from D-glucose 6-phosphate (oxidative stage)
Step 2 of 3: 6-phosphogluconolactonase, gene PGLS, UniProt Q2TBQ8, EC 3.1.1.31
  6-phospho-D-glucono-1,5-lactone + H2O = 6-phospho-D-gluconate + H(+) [RHEA:12556]
  Location: Cytoplasm
  Function: Hydrolysis of 6-phosphogluconolactone to 6-phosphogluconate.

Pathway: pentose phosphate pathway (carbohydrate degradation) in Bos taurus (Bovine).
